L-Cysteine (JP18)
KEGG drug D00026
Also called: Ecolan (TN)

Properties:
- Formula: C3H7NO2S
- Exact mass: 121.0198
- Mol weight: 121.16

Efficacy:
- Sulfhydryl enzyme activator

Classification:
- Therapeutic category of drugs in Japan > 3  Agents affecting metabolism > 39  Other agents affecting metabolism > 399  Miscellaneous > 3999  Others
- Classification of Japanese OTC drugs > Nourishing tonics and health supplements > 45 Protein and amino acid based drugs
- Risk category of Japanese OTC drugs > Third-class OTC drugs > Inorganic and organic chemicals > L-Cysteine
- Drugs listed in the Japanese Pharmacopoeia > Chemicals

Comment:
- Same as: C00097
- Therapeutic category: 3999
- Product: D00026<JP>
- Product (mixture): D04990<JP> D08739<JP>

Cross-references:
- CAS: 52-90-4
- PubChem: 7847094
- PDB-CCD: CYS[PDBj]
- LigandBox: D00026
- NIKKAJI: J9.167G
